Regulator: TFIIA
Type: complex
Organism: Homo sapiens
Identifier: SIGNOR-C395
Members: GTF2A1, GTF2A2

Targets:
1. TFIIA (complex) up-regulates the activity of RNA Polymerase II (complex) by relocalization. PMID 7724559